Pathway figure: AXT107-treatment in retinal vascular disease
Paper: The Tie2 signaling pathway in retinal vascular diseases: a novel therapeutic target in the eye. Quan Dong Nguyen, et al. Int J Retina Vitreous. 2020;6:48. PMC7557096, F2
Possible Homo sapiens genes, matched automatically to the figure's text: KDR, NFKBIA, NFKB1, NFKB2, REL, RELA, RELB, ACTA1, ACTA2, ACTG1, ACTB, ACTC1, ACTG2, CDH5, VEGFD, VEGFB, PGF, VEGFA, VEGFC, TNF, TEK

Caption: Effects of AXT107-treatment in retinal vascular disease. (1) AXT107 binds to αvβ3 integrins and dissociates them from VEGFR2. (2) The disruption of these interactions directly inhibits the autophosphorylation of VEGFR2 in the presence of VEGF and further reduces VEGFR2 responses by increasing the internalization and degradation of the receptor, overall reducing the angiogenesis responses and induction of vessel permeability (3). (4) AXT107 also binds to α5β1 integrin heterodimers, which associate with Tie2, and dissociates the subunits. (5) α5 integrin and Tie2 then relocate to the endothelial cell–cell junctions and form clusters that can be activated following the binding of either Ang1 or Ang2. (6) Active Tie2 clusters stimulate downstream pathways associated with improved endothelial cell survival and the reorganization of intracellular actin from stress fibers into cortical actin that is distributed around the edges of the cell to stabilize the vasculature. (7) Initial activation of TNFR by TNFα does not seem to be affected by AXT107 treatment, resulting in the release of Ang2 from Weibel-Palade bodies. The released Ang2 contributes to the activation of Tie2 clusters formed following AXT107 treatment. (8) Signaling by the phosphorylated Tie2 clusters prevent the degradation of IκBα molecules, retaining NF-κB within the cytoplasm and blocking the induction of inflammation and the associated effects on vessel permeability, thereby contributing to increased vessel stability
